Protein phosphatase 1 regulatory subunit 3B (gene PPP1R3B, UniProt A6QNP3, BMDBP01321)

Organism: Bos taurus
Type: enzyme
Specific function: Acts as a glycogen-targeting subunit for phosphatase PP1. Facilitates interaction of the PP1 with enzymes of the glycogen metabolism and regulates its activity. Suppresses the rate at which PP1 dephosphorylates (inactivates) glycogen phosphorylase and enhances the rate at which it activates glycogen synthase and therefore limits glycogen breakdown. Its activity is inhibited by PYGL, resulting in inhibition of the glycogen synthase and glycogen phosphorylase phosphatase activities of PP1. Dramatically increases basal and insulin-stimulated glycogen synthesis upon overexpression in hepatocytes (By similarity).

Associated metabolites:
Glycogen